aluminum maltolate
Oryctolagus cuniculus, Comparative Toxicogenomics Database, MeSH C067527

Aluminum maltolate affects the localization of protein:
- BAX, CYCS (PMID 11592846)

Aluminum maltolate results in increased expression of protein:
- BAX (PMID 10591516)
- BCL2L1 (PMID 11592846)

Aluminum maltolate results in decreased expression of protein:
- BCL2 (PMID 10591516)

Aluminum maltolate results in increased activity of protein:
- CASP3 (PMID 11382389)
